EC 1.14.13.166: 4-nitrocatechol 4-monooxygenase

Class: Oxidoreductases (EC 1.-.-.-) > Acting on paired donors, with incorporation or reduction of molecular oxygen. The oxygen incorporated need not be derived from O2 (EC 1.14.-.-) > With NADH or NADPH as one donor, and incorporation of one atom of oxygen (EC 1.14.13.-)
Reaction catalysed:
- 4-nitrocatechol + NADPH + O2 = 2-hydroxy-1,4-benzoquinone + nitrite + NADP(+) + H2O
- 4-nitrocatechol + NADH + O2 = 2-hydroxy-1,4-benzoquinone + nitrite + NAD(+) + H2O
Rhea reactions: 4-nitrocatechol + NADPH + O2 = 2-hydroxy-1,4-benzoquinone + nitrite + NADP(+) + H2O (RHEA:34307); 4-nitrocatechol + NADH + O2 = 2-hydroxy-1,4-benzoquinone + nitrite + NAD(+) + H2O (RHEA:34311)
Comments:
- The enzyme catalyzes the oxidation of 4-nitrocatechol with the concomitant removal of the nitro group as nitrite.
- Forms a two-component system with a flavoprotein reductase.
- The enzymes from the bacteria Lysinibacillus sphaericus JS905 and Rhodococcus sp. strain PN1 were shown to also catalyze EC 1.14.13.29, while the enzyme from Pseudomonas sp. WBC-3 was shown to also catalyze EC 1.14.13.167.
Cofactors recorded on its proteins: FAD (1)
Pathways recorded on its proteins:
- Aromatic compound metabolism (2)
- Xenobiotic degradation (2)

Swiss-Prot proteins (2 in 1 organisms):
- Rhodococcus opacus (Nocardia opaca): npcA (Q6F4M8), npcB (Q6F4M9)
